ubiX, 3-octaprenyl-4-hydroxybenzoate carboxy-lyase (Escherichia coli K-12)
============================================================

Lipid-related gene in the LIPID MAPS Proteome Database (LMP007700). Gene ID 949033. UniProt P0AG03.

Synonyms: ECK2305; JW2308; dedF
Summary: Genetic interactions between ubiX and ubiG as well as their mutant phenotypes indicate that UbiX and UbiG must interact to be able to carry out the 3-octaprenyl-4-hydroxybenzoate decarboxylase step in ubiquinone biosynthesis during logarithmic growth. [More information is available at EcoCyc: EG11044].
Cofactor: Name=FMN; Xref=ChEBI:CHEBI:58210; Evidence={ECO:0000250}; Note=Binds 1 FMN per subunit. {ECO:0000250};
Disruption Phenotype: Cells lacking this gene produce very low levels of coenzyme Q(8) during logarithmic growth, grow slowly on succinate as the sole carbon source, accumulate 4-hydroxy-3- octaprenyl-benzoate, and have reduced UbiG O-methyltransferase activity. In contrast, they synthesize near normal levels of Q(8) in the stationary phase. {ECO:0000269 PubMed:17889824}.
Function: Acts in concert with UbiD to perform the decarboxylation of 4-hydroxy-3-octaprenyl-benzoate, a step in the biosynthesis of coenzyme Q. Nevertheless, it is not clear how UbiX and UbiD act together and if UbiX has itself a decarboxylase activity. UbiX may function to deliver the substrate to its UbiD partner, which performs the decarboxylation step. {ECO:0000269 PubMed:16923914, ECO:0000269 PubMed:17889824}.
Induction: During aerobic growth, expression depends on the carbon source, with the highest expression on succinate, a median expression on glycerol, and the lowest on glucose. During anaerobic growth, glucose does not inhibit expression. {ECO:0000269 PubMed:12799002}.
Pathway: Cofactor biosynthesis; ubiquinone biosynthesis.
Similarity: Belongs to the polyprenyl p-hydroxybenzoate / phenylacrylic acid decarboxylases family. {ECO:0000305}.
KEGG pathways: Biosynthesis of secondary metabolites; Metabolic pathways; Ubiquinone and other terpenoid-quinone biosynthesis; Ubiquinone biosynthesis, prokaryotes, chorismate => ubiquinone
BioCyc pathways: superpathway of chorismate metabolism; superpathway of ubiquinol-8 biosynthesis (prokaryotic); ubiquinol-8 biosynthesis (prokaryotic)
GO function: 3-octaprenyl-4-hydroxybenzoate carboxy-lyase activity (IGI)
GO process: ubiquinone biosynthetic process (IGI)
Domains: Flavoprotein; UbiX_Pad1